Target: SLC43A1
Organism: Homo sapiens
Identifier: O75387
Protein name: Large neutral amino acids transporter small subunit 3

Regulation collected from pathway and interaction resources:
- NR1I2 (Nuclear receptor subfamily 1 group I member 2) induces transcription of SLC43A1 [HTRI, HTRIdb, DoRothEA confidence D; PMID 19129222]

Intercellular roles and location: cell surface, extracellular, intracellular, plasma membrane, receptor, transmembrane, transporter